EC 1.6.99.3: NADH dehydrogenase (BRENDA)
Synonyms: Alkyl hydroperoxide reductase, beta-NADH dehydrogenase, cytochrome c reductase, dehydrogenase, reduced nicotinamide adenine dinucleotide, diaphorase, dihydrocodehydrogenase I dehydrogenase, dihydronicotinamide adenine dinucleotide dehydrogenase, diphosphopyridine diaphorase, DPNH dehydrogenase, DPNH diaphorase, EC 1.6.2.1, H(2)O(2) forming NADH oxidase, NADH dehydrogenase, NADH dehydrogenase I, NADH dehydrogenase-like complex, NADH diaphorase, NADH hydrogenase, NADH oxidoreductase, NADH-DH, NADH-menadione oxidoreductase, NADH:oxygen oxidoreductase, NDH, NDH-1, NOXase, proteins, specific or class, gene MURF3, reduced diphosphopyridine nucleotide diaphorase, rHrbmt, type I dehydrogenase
BRENDA pathways: non-pathway related; oxidative phosphorylation
MetaCyc pathways: Fe(II) oxidation; NAD(P)/NADPH interconversion; NADH to cytochrome bd oxidase electron transfer I; NADH to cytochrome bd oxidase electron transfer II; NADH to cytochrome bo oxidase electron transfer I; NADH to cytochrome bo oxidase electron transfer II; aerobic respiration I (cytochrome c); aerobic respiration II (cytochrome c) (yeast); aerobic respiration III (alternative oxidase pathway); mitochondrial NADPH production (yeast); nitrate reduction VIIIb (dissimilatory)